(R)-Mandelate (cpd01357) in ModelSEED biochemistry

formula C8H7O3, charge -1, mass 151.0; SMILES O=C([O-])[C@H](O)c1ccccc1; InChIKey IWYDHOAUDWTVEP-SSDOTTSWSA-M

Synonyms: (2R)-hydroxy(phenyl)acetate; (R)-2-Hydroxy-2-phenylacetate; (R)-2-Hydroxy-2-phenylacetic acid; (R)-2-hydroxy-2-phenylacetate; (R)-2-hydroxy-2-phenylacetic acid; (R)-Mandelic acid; (R)-mandelic acid; D(-)-mandelate

KEGG C01983; MetaCyc CPD-121; ChEBI 32382

Formed in:
- (S)-Mandelate <=> (R)-Mandelate (rxn02688, EC 5.1.2.2)
- H2O + (R)-Mandelamide => NH3 + (R)-Mandelate (rxn04033, EC 3.5.1.86)
Consumed in:
- NAD + (R)-Mandelate <=> NADH + H+ + Benzoylformate (rxn02687, EC 1.1.1.379, 1.2.1.-)